ARFGEF1 (Homo sapiens): relations recorded in Comparative Toxicogenomics Database
Gene-to-gene relations here were derived automatically, often by joining two papers through a shared chemical. They need not mean that one gene acts on the other.

ARFGEF1 has its state changed by AQP7 [PMID 11972053, 32406909]; AQP9 [PMID 11972053, 19341753, 32406909]; AS3MT [PMID 28537708, 32406909]; CTSL [PMID 23968587, 32406909]; GSTO1 [PMID 16930657, 32406909]; PNP [PMID 12928150, 19248796, 32406909]; SLCO1B1 [PMID 16479312, 32406909].
ARFGEF1 is affected by (-)-epigallocatechin 3-gallate [PMID 22079256]; 2,2',4,4'-Tetrabromodiphenyl ether [PMID 31675489]; 2,4,6-tribromophenol [PMID 31675489]; 2,4-dibromophenyl 2,4,6-tribromophenyl ether [PMID 31675489]; 2-methylcholine [PMID 21179406]; 3,3',5,5'-tetrabromobisphenol A [PMID 31675489]; 4,4'-sulfonyldiphenol [PMID 31601247]; FR900359 [PMID 37730182]; acrolein [PMID 32699268]; alpha-pinene [PMID 32699268]; aristolochic acid A [PMID 33212167]; arsenite(3-) [PMID 32406909]; benzo[a]pyrene diol epoxide I [PMID 19150397]; bisphenol A [PMID 31675489, 33376534, 37567409]; caffeine [PMID 35688186]; decabromodiphenyl ether [PMID 31675489]; dicrotophos [PMID 28302478]; fulvestrant [PMID 31601247]; ivermectin [PMID 32959892]; methyl methanesulfonate [PMID 23649840]; nickel atom [PMID 14575637, 25583101]; ochratoxin A [PMID 22124623]; ozone [PMID 32699268]; paracetamol [PMID 21420995, 33387578]; potassium chromate [PMID 22079256].
ARFGEF1 is affected by quercetin [PMID 21632981]; sunitinib [PMID 31533062]; trichostatin A [PMID 14575637]; valproic acid [PMID 25979313]; volatile organic compound [PMID 32699268].
ARFGEF1 is in a complex with G3BP1.